iYL1228: Anaplerotic Reactions
Organism: Klebsiella pneumoniae subsp. pneumoniae MGH 78578
8 reactions and 9 genes.

reaction | equation | compartment | EC | gene rule | PMID
Isocitrate lyase | Isocitrate -> Glyoxylate + Succinate | cytosol | 4.1.3.1 | aceA [KPN_04396] | -
Malate synthase | Acetyl-CoA + Glyoxylate + H2O -> CoA + H+ + L-Malate | cytosol | 2.3.3.9 | aceB [KPN_04395] | -
Malic enzyme (NAD) | L-Malate + NAD+ -> CO2 + NADH + Pyruvate | cytosol | 1.1.1.38, 1.1.1.39 | sfcA [KPN_01847] | -
Malic enzyme (NADP) | L-Malate + NADP+ -> CO2 + NADPH + Pyruvate | cytosol | 1.1.1.40 | maeB [KPN_02797] | -
Inorganic diphosphatase | H2O + Diphosphate -> H+ + 2 Phosphate | cytosol | 3.6.1.1 | ppa [KPN_04621] or surE [KPN_03106] or ppx [KPN_02827] | -
Inorganic triphosphatase | H2O + Inorganic triphosphate -> H+ + Phosphate + Diphosphate | cytosol | 3.6.1.25 | ppx [KPN_02827] or surE [KPN_03106] | -
Phosphoenolpyruvate carboxylase | CO2 + H2O + Phosphoenolpyruvate -> H+ + Oxaloacetate + Phosphate | cytosol | 4.1.1.31 | ppc [KPN_04245] | -
Phosphoenolpyruvate carboxykinase | ATP C10H12N5O13P3 + Oxaloacetate -> ADP C10H12N5O10P2 + CO2 + Phosphoenolpyruvate | cytosol | 4.1.1.49 | pckA [KPN_03773] | -